A biosynthetic gene cluster
Organism: Pyricularia oryzae 70-15 (NCBI taxon 242507)
Biosynthetic class: PKS
Locus: CM001232.1, positions 6832944-6840266
Annotation: completeness unknown, quality questionable.

Genes, in cluster order
- MGG_07219 (EHA55627.1; 2181 aa, - strand): conidial yellow pigment biosynthesis polyketide synthase. predicted role: biosynthetic; domain order SAT - PKS_KS(Iterative-KS) - PKS_AT - PT - ACP - PP-binding - Thioesterase

References: PMID 8905089, PMID 18492280, PMID 33189072, doi:10.1146/annurev.micro.50.1.491

This cluster makes 1,3,5,8-tetrahydroxynapthalene, 1-(alpha-l-(2-O-methyl)-6-deoxymannopyranosyloxy)-3,6,8-trimethoxynaphthalene (MIBiG BGC0002154).

Compounds
- 1,3,5,8-tetrahydroxynapthalene: SMILES C1=C2C=C(C=C(C2=C(C=C1O)O)O)O; database ids pubchem:440202
- 1-(alpha-l-(2-O-methyl)-6-deoxymannopyranosyloxy)-3,6,8-trimethoxynaphthalene: SMILES OC1C(O)C(C)OC(OC2=CC(OC)=CC3=CC(OC)=CC(OC)=C23)C1OC